Organism: Homo sapiens
Source: GPCRdb, functional category of intercellular communication
Parent category: receptor

Members (7):
1. OR14A16, OR14A2, OR14C36, OR14I1, OR14J1, OR14K1, OR14L1

Category: class o2 tetrapod specific odorant odorant odorant family 14